Reaction: alpha-D-glucose (MNXM1105027) + beta-D-glucose 1-phosphate (MNXM1106066) = nigerose (MNXM2409) + phosphate (MNXM9)
Mass and charge balanced.
Compounds:
- alpha-D-glucose (MNXM1105027; chebi:17925), C6H12O6, charge 0, SMILES OC[C@H]1O[C@H](O)[C@H](O)[C@@H](O)[C@@H]1O
- beta-D-glucose 1-phosphate (MNXM1106066; chebi:57684), C6H11O9P, charge -2, SMILES O=P([O-])([O-])O[C@@H]1O[C@H](CO)[C@@H](O)[C@H](O)[C@H]1O
- nigerose (MNXM2409; chebi:7570), C12H22O11, charge 0, SMILES OC[C@H]1O[C@H](O[C@H]2[C@H](O)[C@@H](CO)OC(O)[C@@H]2O)[C@H](O)[C@@H](O)[C@@H]1O
- phosphate (MNXM9; chebi:43474), HO4P, charge -2, SMILES [H]OP(=O)([O-])[O-]

The same reaction in each source database:
- ModelSEED: Phosphate + Nigerose = beta-D-Glucose 1-phosphate + alpha-D-Glucose

Names: 3-O-alpha-D-glucopyranosyl-D-glucopyranose:phosphate beta-D-glucosyltransferase; R09941; nigerose phosphorylase
EC numbers: 2.4.1.279 (nigerose phosphorylase)
Source identifiers: ModelSEED rxn16783
MetaNetX MNXR173880
